TCP1: innate immunity interactions
Curated in InnateDB. Organism: Homo sapiens.

- BIRC3 physically interacts with TCP1 (physical interaction; BIRC3 dna). chromatin immunoprecipitation assays, epithelial cell, prostate cancer cell line, PMID 15494311
- Complex of 18 interactors (physical association). pull down, epithelial cell, embryonic kidney cell line, PMID 21827211
- TCP1 interacts with SMAD3 (physical association). tandem affinity purification, keratinocyte, keratinocyte cell line, PMID 18729074; affinity chromatography technology, PMID 18729074